SLC9A3R2: innate immunity interactions
Curated in InnateDB. Organism: Homo sapiens.

- ADRB2 interacts with SLC9A3R2 (physical association). far western blotting, PMID 9671706; coimmunoprecipitation, epithelial cell, embryonic kidney cell line, PMID 23798571; affinity chromatography technology, PMID 23798571
- SLC9A3R2 interacts with SMAD3 (physical association). tandem affinity purification, keratinocyte, keratinocyte cell line, PMID 18729074; affinity chromatography technology, PMID 18729074
- SLC9A3R2 physically interacts with CFTR (physical interaction). enzyme linked immunosorbent assay, PMID 12369822; fluorescence polarization spectroscopy, PMID 18754678; pull down, PMID 10893422; pull down, PMID 12369822